EVL: innate immunity interactions
Curated in InnateDB. Organism: Homo sapiens.

- EVL interacts with EGR1 (physical association; EVL dna). chromatin immunoprecipitation assay, lymphocyte, chronic myeloid leukemia cell line, PMID 20690147
- EVL interacts with IRF1 (transcriptional regulation; IRF1 dna, EVL dna). chromatin immunoprecipitation assays, promyelocytic leukemia cell line, PMID 19151778
- EVL interacts with IRF9 (transcriptional regulation; EVL dna). chromatin immunoprecipitation assays, promyelocytic leukemia cell line, PMID 19151778
- EVL interacts with SPI1 (transcriptional regulation; EVL dna). chromatin immunoprecipitation assays, promyelocytic leukemia cell line, PMID 19151778